Organism: Mortierella alpina M136
Core enzymes: NRPS

Genes, in cluster order
- malA (UUB73712.1; 7760 aa, +): nonribosomal peptide synthetase MalA

References: PMID 36091214, doi:10.1039/d2sc00860b

The cluster makes malpinins (FunBGCs FBGC00383).